MNXR180471: Dihydroneoptrerin Aldolase

Reaction: 7,8-Duhydro-D-neopterin = 6-hydroxymethyl-7,8-dihydropterin + glyceraldehyde
Not balanced or not checked.
Compounds:
- 7,8-Duhydro-D-neopterin (MNXM489207; seedM:cpd29983)
- 6-hydroxymethyl-7,8-dihydropterin (MNXM728662; chebi:44841), C7H9N5O2, charge 0, SMILES NC1=NC2=C(N=C(CO)CN2)C(=O)N1
- glyceraldehyde (MNXM8672; chebi:5445), C3H6O3, charge 0, SMILES O=CC(O)CO
EC numbers: 4.1.2.25 (dihydroneopterin aldolase)

The same reaction in each source database:
- ModelSEED rxn33971 (Dihydroneoptrerin Aldolase; JM_Cre_327): 7,8-Duhydro-D-neopterin = 6-hydroxymethyl dihydropterin + Glycerose
